RHEA:64376: a 2,3-bis-O-phytanyl-sn-glycerol 1-phospholipid + 8 A = a 2,3-bis-O-(geranylgeranyl)-sn-glycerol 1-phospholipid + 8 AH2

Left side:
- a 2,3-bis-O-phytanyl-sn-glycerol 1-phospholipid [2,3-bis-O-phytanyl-sn-glycerol 1-phospholipid anion]: CHEBI:138139; formula C43H87O6PR, charge -1; SMILES *OP(=O)([O-])OC[C@H](COCC[C@H](C)CCC[C@H](C)CCC[C@H](C)CCCC(C)C)OCC[C@H](C)CCC[C@H](C)CCC[C@H](C)CCCC(C)C
- 8 x A [hydrogen acceptor]: CHEBI:13193; formula R, charge 0; SMILES *
Right side:
- a 2,3-bis-O-(geranylgeranyl)-sn-glycerol 1-phospholipid [2,3-bis-O-(geranylgeranyl)-sn-glycerol 1-phospholipid anion]: CHEBI:138140; formula C43H71O6PR, charge -1; SMILES *OP(=O)([O-])OC[C@H](COC/C=C(\C)CC/C=C(\C)CC/C=C(\C)CCC=C(C)C)OC/C=C(\C)CC/C=C(\C)CC/C=C(\C)CCC=C(C)C
- 8 x AH2 [hydrogen donor]: CHEBI:17499; formula H2R, charge 0; SMILES [H]*[H]
Reaction SMILES (left to right): *OP(=O)([O-])OC[C@H](COCC[C@H](C)CCC[C@H](C)CCC[C@H](C)CCCC(C)C)OCC[C@H](C)CCC[C@H](C)CCC[C@H](C)CCCC(C)C.*.*.*.*.*.*.*.*>>*OP(=O)([O-])OC[C@H](COC/C=C(\C)CC/C=C(\C)CC/C=C(\C)CCC=C(C)C)OC/C=C(\C)CC/C=C(\C)CC/C=C(\C)CCC=C(C)C.[H]*[H].[H]*[H].[H]*[H].[H]*[H].[H]*[H].[H]*[H].[H]*[H].[H]*[H]
Status: approved, chemically balanced.
General form of 4 reaction(s):
- a 2,3-bis-O-phytanyl-sn-glycerol 1-phospholipid + 8 oxidized 2[4Fe-4S]-[ferredoxin] = a 2,3-bis-O-(geranylgeranyl)-sn-glycerol 1-phospholipid + 8 reduced 2[4Fe-4S]-[ferredoxin] + 16 H(+) (RHEA:54324)
- 2,3-bis-O-(phytanyl)-sn-glycerol 1-phosphate + 8 A = 2,3-bis-O-(geranylgeranyl)-sn-glycerol 1-phosphate + 8 AH2 (RHEA:64368)
- CDP-2,3-bis-O-(geranylgeranyl)-sn-glycerol + 8 AH2 = CDP-2,3-bis-O-(phytanyl)-sn-glycerol + 8 A (RHEA:84207)
- archaetidylserine + 8 AH2 = 2,3-bis-O-phytanyl-sn-glycero-3-phospho-L-serine + 8 A (RHEA:84215)

Enzymes curated in Swiss-Prot (38 proteins, 33 organisms):
- Archaeoglobus fulgidus (strain ATCC 49558 / DSM 4304 / JCM 9628 / NBRC 100126 / VC-16): AF_0464, Digeranylgeranylglycerophospholipid reductase (O29786; physiological direction right-to-left; experimental; PMID:17288560)
- Thermoplasma acidophilum (strain ATCC 25905 / DSM 1728 / JCM 9062 / NBRC 15155 / AMRC-C165): Ta0516, Digeranylgeranylglycerophospholipid reductase (Q9HKS9; physiological direction right-to-left; experimental; PMID:16788058)
- Haloferax volcanii (strain ATCC 29605 / DSM 3757 / JCM 8879 / NBRC 14742 / NCIMB 2012 / VKM B-1768 / DS2) (Halobacterium volcanii): HVO_1799, Digeranylgeranylglycerophospholipid reductase (D4GSC3; physiological direction right-to-left; curator inference; PMID:22469971)
- Methanobrevibacter smithii (strain ATCC 35061 / DSM 861 / OCM 144 / PS): Msm_1701, Digeranylgeranylglycerophospholipid reductase (A5UNX8; physiological direction right-to-left; by sequence model)
- Methanocaldococcus jannaschii (strain ATCC 43067 / DSM 2661 / JAL-1 / JCM 10045 / NBRC 100440) (Methanococcus jannaschii): MJ0532, Digeranylgeranylglycerophospholipid reductase (Q57952; physiological direction right-to-left; by sequence model)
- Methanocella arvoryzae (strain DSM 22066 / NBRC 105507 / MRE50): UNCMA_10520, Digeranylgeranylglycerophospholipid reductase (Q0W349; physiological direction right-to-left; by sequence model)
- Methanococcoides burtonii (strain DSM 6242 / NBRC 107633 / OCM 468 / ACE-M): Mbur_1308, Digeranylgeranylglycerophospholipid reductase 2 (Q12WF0; physiological direction right-to-left; by sequence model); Mbur_0369, Digeranylgeranylglycerophospholipid reductase 1 (Q12YW2; physiological direction right-to-left; by sequence model)
- Methanococcus aeolicus (strain ATCC BAA-1280 / DSM 17508 / OCM 812 / Nankai-3): Maeo_1307, Digeranylgeranylglycerophospholipid reductase (A6UWL1; physiological direction right-to-left; by sequence model)
- Methanococcus maripaludis (strain C5 / ATCC BAA-1333): MmarC5_1250, Digeranylgeranylglycerophospholipid reductase (A4FZB4; physiological direction right-to-left; by sequence model)
- Methanococcus maripaludis (strain C6 / ATCC BAA-1332): MmarC6_0522, Digeranylgeranylglycerophospholipid reductase (A9A6R1; physiological direction right-to-left; by sequence model)
- Methanococcus maripaludis (strain C7 / ATCC BAA-1331): MmarC7_1386, Digeranylgeranylglycerophospholipid reductase (A6VJ23; physiological direction right-to-left; by sequence model)
- Methanococcus maripaludis (strain DSM 14266 / JCM 13030 / NBRC 101832 / S2 / LL): MMP0388, Digeranylgeranylglycerophospholipid reductase (Q6M083; physiological direction right-to-left; by sequence model)
- Methanococcus vannielii (strain ATCC 35089 / DSM 1224 / JCM 13029 / OCM 148 / SB): Mevan_1375, Digeranylgeranylglycerophospholipid reductase (A6US00; physiological direction right-to-left; by sequence model)
- Methanocorpusculum labreanum (strain ATCC 43576 / DSM 4855 / Z): Mlab_0431, Digeranylgeranylglycerophospholipid reductase (A2SQK1; physiological direction right-to-left; by sequence model)
- Methanoculleus marisnigri (strain ATCC 35101 / DSM 1498 / JR1): Memar_0506, Digeranylgeranylglycerophospholipid reductase (A3CST9; physiological direction right-to-left; by sequence model)
- Methanopyrus kandleri (strain AV19 / DSM 6324 / JCM 9639 / NBRC 100938): MK1645, Digeranylgeranylglycerophospholipid reductase 2 (Q8TUV8; physiological direction right-to-left; by sequence model); MK1443, Digeranylgeranylglycerophospholipid reductase 1 (Q8TVE9; physiological direction right-to-left; by sequence model)
- Methanoregula boonei (strain DSM 21154 / JCM 14090 / 6A8): Mboo_1945, Digeranylgeranylglycerophospholipid reductase (A7I9P9; physiological direction right-to-left; by sequence model)
- Methanosarcina acetivorans (strain ATCC 35395 / DSM 2834 / JCM 12185 / C2A): MA_1484, Digeranylgeranylglycerophospholipid reductase (Q8TQQ6; physiological direction right-to-left; by sequence model)
- Methanosarcina barkeri (strain Fusaro / DSM 804): Mbar_A3422, Digeranylgeranylglycerophospholipid reductase (Q465Z7; physiological direction right-to-left; by sequence model)
- Methanosarcina mazei (strain ATCC BAA-159 / DSM 3647 / Goe1 / Go1 / JCM 11833 / OCM 88) (Methanosarcina frisia): MM_2499, Digeranylgeranylglycerophospholipid reductase (Q8PU50; physiological direction right-to-left; by sequence model)
- Methanosphaera stadtmanae (strain ATCC 43021 / DSM 3091 / JCM 11832 / MCB-3): Msp_1307, Digeranylgeranylglycerophospholipid reductase 3 (Q2NER9; physiological direction right-to-left; by sequence model); Msp_1062, Digeranylgeranylglycerophospholipid reductase 2 (Q2NFF7; physiological direction right-to-left; by sequence model); Msp_0874, Digeranylgeranylglycerophospholipid reductase 1 (Q2NFZ1; physiological direction right-to-left; by sequence model)
- Methanosphaerula palustris (strain ATCC BAA-1556 / DSM 19958 / E1-9c): Mpal_0962, Digeranylgeranylglycerophospholipid reductase (B8GGQ9; physiological direction right-to-left; by sequence model)
- Methanospirillum hungatei JF-1 (strain ATCC 27890 / DSM 864 / NBRC 100397 / JF-1): Mhun_1123, Digeranylgeranylglycerophospholipid reductase (Q2FUA4; physiological direction right-to-left; by sequence model)
- Methanothermobacter thermautotrophicus (strain ATCC 29096 / DSM 1053 / JCM 10044 / NBRC 100330 / Delta H) (Methanobacterium thermoautotrophicum): MTH_277, Digeranylgeranylglycerophospholipid reductase 1 (O26377; physiological direction right-to-left; by sequence model); MTH_1718, Digeranylgeranylglycerophospholipid reductase 2 (O27753; physiological direction right-to-left; by sequence model)
- Methanothrix thermoacetophila (strain DSM 6194 / JCM 14653 / NBRC 101360 / PT) (Methanosaeta thermophila): Mthe_0044, Digeranylgeranylglycerophospholipid reductase (A0B573; physiological direction right-to-left; by sequence model)
- Picrophilus torridus (strain ATCC 700027 / DSM 9790 / JCM 10055 / NBRC 100828 / KAW 2/3): PTO0896, Digeranylgeranylglycerophospholipid reductase (Q6L0M1; physiological direction right-to-left; by sequence model)
- Pyrococcus abyssi (strain GE5 / Orsay): PYRAB01640, Digeranylgeranylglycerophospholipid reductase (Q9V2B0; physiological direction right-to-left; by sequence model)
- Pyrococcus furiosus (strain ATCC 43587 / DSM 3638 / JCM 8422 / Vc1): PF0097, Digeranylgeranylglycerophospholipid reductase (Q8U4J0; physiological direction right-to-left; by sequence model)
- Pyrococcus horikoshii (strain ATCC 700860 / DSM 12428 / JCM 9974 / NBRC 100139 / OT-3): PH0181, Digeranylgeranylglycerophospholipid reductase (O57920; physiological direction right-to-left; by sequence model)
- Sulfolobus acidocaldarius (strain ATCC 33909 / DSM 639 / JCM 8929 / NBRC 15157 / NCIMB 11770): Saci_0986, Digeranylgeranylglycerophospholipid reductase (Q4JA33; physiological direction right-to-left; curator inference; PMID:18375567, PMID:24954619)
- Thermococcus gammatolerans (strain DSM 15229 / JCM 11827 / EJ3): TGAM_1305, Digeranylgeranylglycerophospholipid reductase (C5A6E5; physiological direction right-to-left; by sequence model)
- Thermococcus kodakarensis (strain ATCC BAA-918 / JCM 12380 / KOD1) (Pyrococcus kodakaraensis (strain KOD1)): TK1088, Digeranylgeranylglycerophospholipid reductase (Q5JE27; physiological direction right-to-left; by sequence model)
- Thermoplasma volcanium (strain ATCC 51530 / DSM 4299 / JCM 9571 / NBRC 15438 / GSS1): TV1023, Digeranylgeranylglycerophospholipid reductase (Q979Y7; physiological direction right-to-left; by sequence model)
